# KCNE3
Organism: Homo sapiens

Complexes listed under this subunit:
- KCNQ1-KCNE3 complex: KCNQ1, KCNE3 [CORUM; PMID 27626070]